Acrolein (part 10 of 29)
Homo sapiens, Comparative Toxicogenomics Database, MeSH D000171

- [Acrolein co-treated with methacrylaldehyde co-treated with alpha-pinene co-treated with Ozone] results in increased expression of GALNT2 mRNA (PMID 32699268)
- [Air Pollutants results in increased abundance of [Acrolein co-treated with methacrylaldehyde co-treated with alpha-pinene co-treated with Ozone]] which results in increased expression of GALNT2 mRNA (PMID 32699268)
- [Acrolein co-treated with methacrylaldehyde co-treated with alpha-pinene co-treated with Ozone] results in increased oxidation of GANAB mRNA (PMID 32699268)
- [Acrolein co-treated with methacrylaldehyde co-treated with Ozone] results in increased oxidation of GANAB mRNA (PMID 32845096)
- [Air Pollutants results in increased abundance of [Acrolein co-treated with methacrylaldehyde co-treated with alpha-pinene co-treated with Ozone]] which results in increased oxidation of GANAB mRNA (PMID 32699268)
- Acrolein binds to and results in decreased activity of GAPDH protein (PMID 22084934)
- [Acrolein co-treated with methacrylaldehyde co-treated with alpha-pinene co-treated with Ozone] results in increased oxidation of GAPVD1 mRNA (PMID 32699268)
- [Air Pollutants results in increased abundance of [Acrolein co-treated with methacrylaldehyde co-treated with alpha-pinene co-treated with Ozone]] which results in increased oxidation of GAPVD1 mRNA (PMID 32699268)
- [Acrolein co-treated with methacrylaldehyde co-treated with alpha-pinene co-treated with Ozone] results in increased oxidation of GARNL3 mRNA (PMID 32699268)
- [Air Pollutants results in increased abundance of [Acrolein co-treated with methacrylaldehyde co-treated with alpha-pinene co-treated with Ozone]] which results in increased oxidation of GARNL3 mRNA (PMID 32699268)
- [Acrolein co-treated with methacrylaldehyde co-treated with alpha-pinene co-treated with Ozone] results in increased expression of GAS6 mRNA (PMID 32699268)
- [Acrolein co-treated with methacrylaldehyde co-treated with Ozone] results in increased expression of GAS6 mRNA (PMID 32845096)
- [Air Pollutants results in increased abundance of [Acrolein co-treated with methacrylaldehyde co-treated with alpha-pinene co-treated with Ozone]] which results in increased expression of GAS6 mRNA (PMID 32699268)
- [Acrolein co-treated with methacrylaldehyde co-treated with alpha-pinene co-treated with Ozone] results in increased oxidation of GATB mRNA (PMID 32699268)
- [Air Pollutants results in increased abundance of [Acrolein co-treated with methacrylaldehyde co-treated with alpha-pinene co-treated with Ozone]] which results in increased oxidation of GATB mRNA (PMID 32699268)
- [Acrolein co-treated with methacrylaldehyde co-treated with alpha-pinene co-treated with Ozone] results in increased oxidation of GATD3 mRNA (PMID 32699268)
- [Air Pollutants results in increased abundance of [Acrolein co-treated with methacrylaldehyde co-treated with alpha-pinene co-treated with Ozone]] which results in increased oxidation of GATD3 mRNA (PMID 32699268)
- [Acrolein co-treated with methacrylaldehyde co-treated with alpha-pinene co-treated with Ozone] results in decreased expression of GBA2 mRNA (PMID 32699268)
- [Air Pollutants results in increased abundance of [Acrolein co-treated with methacrylaldehyde co-treated with alpha-pinene co-treated with Ozone]] which results in decreased expression of GBA2 mRNA (PMID 32699268)
- [Acrolein co-treated with methacrylaldehyde co-treated with alpha-pinene co-treated with Ozone] results in increased oxidation of GBE1 mRNA (PMID 32699268)
- [Air Pollutants results in increased abundance of [Acrolein co-treated with methacrylaldehyde co-treated with alpha-pinene co-treated with Ozone]] which results in increased oxidation of GBE1 mRNA (PMID 32699268)
- [Acrolein co-treated with methacrylaldehyde co-treated with alpha-pinene co-treated with Ozone] results in increased expression of GCC2 mRNA (PMID 32699268)
- [Air Pollutants results in increased abundance of [Acrolein co-treated with methacrylaldehyde co-treated with alpha-pinene co-treated with Ozone]] which results in increased expression of GCC2 mRNA (PMID 32699268)
- [Acrolein co-treated with methacrylaldehyde co-treated with alpha-pinene co-treated with Ozone] affects the expression of GCH1 mRNA (PMID 32699268)
- [Air Pollutants results in increased abundance of [Acrolein co-treated with methacrylaldehyde co-treated with alpha-pinene co-treated with Ozone]] which affects the expression of GCH1 mRNA (PMID 32699268)
- [Acrolein co-treated with methacrylaldehyde co-treated with alpha-pinene co-treated with Ozone] results in increased oxidation of GCHFR mRNA (PMID 32699268)
- [Air Pollutants results in increased abundance of [Acrolein co-treated with methacrylaldehyde co-treated with alpha-pinene co-treated with Ozone]] which results in increased oxidation of GCHFR mRNA (PMID 32699268)
- [Acrolein co-treated with methacrylaldehyde co-treated with alpha-pinene co-treated with Ozone] results in increased oxidation of GDE1 mRNA (PMID 32699268)
- [Air Pollutants results in increased abundance of [Acrolein co-treated with methacrylaldehyde co-treated with alpha-pinene co-treated with Ozone]] which results in increased oxidation of GDE1 mRNA (PMID 32699268)
- [Acrolein co-treated with methacrylaldehyde co-treated with alpha-pinene co-treated with Ozone] results in increased oxidation of GDF6 mRNA (PMID 32699268)
- [Air Pollutants results in increased abundance of [Acrolein co-treated with methacrylaldehyde co-treated with alpha-pinene co-treated with Ozone]] which results in increased oxidation of GDF6 mRNA (PMID 32699268)
- [Acrolein co-treated with methacrylaldehyde co-treated with alpha-pinene co-treated with Ozone] results in increased oxidation of GDI2 mRNA (PMID 32699268)
- [Air Pollutants results in increased abundance of [Acrolein co-treated with methacrylaldehyde co-treated with alpha-pinene co-treated with Ozone]] which results in increased oxidation of GDI2 mRNA (PMID 32699268)
- [Acrolein co-treated with methacrylaldehyde co-treated with alpha-pinene co-treated with Ozone] results in increased oxidation of GET3 mRNA (PMID 32699268)
- [Air Pollutants results in increased abundance of [Acrolein co-treated with methacrylaldehyde co-treated with alpha-pinene co-treated with Ozone]] which results in increased oxidation of GET3 mRNA (PMID 32699268)
- [Acrolein co-treated with methacrylaldehyde co-treated with alpha-pinene co-treated with Ozone] results in decreased expression of GFM1 mRNA (PMID 32699268)
- [Air Pollutants results in increased abundance of [Acrolein co-treated with methacrylaldehyde co-treated with alpha-pinene co-treated with Ozone]] which results in decreased expression of GFM1 mRNA (PMID 32699268)
- [Acrolein co-treated with methacrylaldehyde co-treated with alpha-pinene co-treated with Ozone] results in increased oxidation of GFUS mRNA (PMID 32699268)
- [Air Pollutants results in increased abundance of [Acrolein co-treated with methacrylaldehyde co-treated with alpha-pinene co-treated with Ozone]] which results in increased oxidation of GFUS mRNA (PMID 32699268)
- [Acrolein co-treated with methacrylaldehyde co-treated with alpha-pinene co-treated with Ozone] results in increased expression of GGA3 mRNA (PMID 32699268)
- [Air Pollutants results in increased abundance of [Acrolein co-treated with methacrylaldehyde co-treated with alpha-pinene co-treated with Ozone]] which results in increased expression of GGA3 mRNA (PMID 32699268)
- [Acrolein co-treated with methacrylaldehyde co-treated with alpha-pinene co-treated with Ozone] results in increased expression of GGT5 mRNA (PMID 32699268)
- [Acrolein co-treated with methacrylaldehyde co-treated with Ozone] results in increased expression of GGT5 mRNA (PMID 32845096)
- [Air Pollutants results in increased abundance of [Acrolein co-treated with methacrylaldehyde co-treated with alpha-pinene co-treated with Ozone]] which results in increased expression of GGT5 mRNA (PMID 32699268)
- [Acrolein co-treated with methacrylaldehyde co-treated with alpha-pinene co-treated with Ozone] results in decreased expression of and results in increased oxidation of GIGYF2 mRNA (PMID 32699268)
- [Air Pollutants results in increased abundance of [Acrolein co-treated with methacrylaldehyde co-treated with alpha-pinene co-treated with Ozone]] which results in decreased expression of and results in increased oxidation of GIGYF2 mRNA (PMID 32699268)
- [Acrolein co-treated with methacrylaldehyde co-treated with alpha-pinene co-treated with Ozone] results in increased oxidation of GLDC mRNA (PMID 32699268)
- [Air Pollutants results in increased abundance of [Acrolein co-treated with methacrylaldehyde co-treated with alpha-pinene co-treated with Ozone]] which results in increased oxidation of GLDC mRNA (PMID 32699268)
- [Acrolein co-treated with methacrylaldehyde co-treated with alpha-pinene co-treated with Ozone] results in increased oxidation of GLE1 mRNA (PMID 32699268)
- [Air Pollutants results in increased abundance of [Acrolein co-treated with methacrylaldehyde co-treated with alpha-pinene co-treated with Ozone]] which results in increased oxidation of GLE1 mRNA (PMID 32699268)
- [Acrolein co-treated with methacrylaldehyde co-treated with alpha-pinene co-treated with Ozone] results in decreased expression of GLG1 mRNA (PMID 32699268)
- [Air Pollutants results in increased abundance of [Acrolein co-treated with methacrylaldehyde co-treated with alpha-pinene co-treated with Ozone]] which results in decreased expression of GLG1 mRNA (PMID 32699268)
- [Acrolein co-treated with methacrylaldehyde co-treated with alpha-pinene co-treated with Ozone] results in increased oxidation of GLS mRNA (PMID 32699268)
- [Air Pollutants results in increased abundance of [Acrolein co-treated with methacrylaldehyde co-treated with alpha-pinene co-treated with Ozone]] which results in increased oxidation of GLS mRNA (PMID 32699268)
- [Acrolein co-treated with methacrylaldehyde co-treated with Ozone] results in decreased expression of GLS2 mRNA (PMID 32845096)
- [Acrolein co-treated with methacrylaldehyde co-treated with alpha-pinene co-treated with Ozone] results in increased oxidation of GLUL mRNA (PMID 32699268)
- [Air Pollutants results in increased abundance of [Acrolein co-treated with methacrylaldehyde co-treated with alpha-pinene co-treated with Ozone]] which results in increased oxidation of GLUL mRNA (PMID 32699268)
- [Acrolein co-treated with methacrylaldehyde co-treated with alpha-pinene co-treated with Ozone] results in increased oxidation of GMPR2 mRNA (PMID 32699268)
- [Acrolein co-treated with methacrylaldehyde co-treated with Ozone] results in increased oxidation of GMPR2 mRNA (PMID 32845096)
- [Air Pollutants results in increased abundance of [Acrolein co-treated with methacrylaldehyde co-treated with alpha-pinene co-treated with Ozone]] which results in increased oxidation of GMPR2 mRNA (PMID 32699268)
- [Acrolein co-treated with methacrylaldehyde co-treated with alpha-pinene co-treated with Ozone] results in increased oxidation of GNA12 mRNA (PMID 32699268)
- [Air Pollutants results in increased abundance of [Acrolein co-treated with methacrylaldehyde co-treated with alpha-pinene co-treated with Ozone]] which results in increased oxidation of GNA12 mRNA (PMID 32699268)
- [Acrolein co-treated with methacrylaldehyde co-treated with Ozone] results in increased oxidation of GNAI2 mRNA (PMID 32845096)
- [Acrolein co-treated with methacrylaldehyde co-treated with alpha-pinene co-treated with Ozone] results in decreased expression of GNAS mRNA (PMID 32699268)
- [Air Pollutants results in increased abundance of [Acrolein co-treated with methacrylaldehyde co-treated with alpha-pinene co-treated with Ozone]] which results in decreased expression of GNAS mRNA (PMID 32699268)
- [Acrolein co-treated with methacrylaldehyde co-treated with alpha-pinene co-treated with Ozone] results in increased oxidation of GNB1 mRNA (PMID 32699268)
- [Acrolein co-treated with methacrylaldehyde co-treated with Ozone] results in increased oxidation of GNB1 mRNA (PMID 32845096)
- [Air Pollutants results in increased abundance of [Acrolein co-treated with methacrylaldehyde co-treated with alpha-pinene co-treated with Ozone]] which results in increased oxidation of GNB1 mRNA (PMID 32699268)
- [Acrolein co-treated with methacrylaldehyde co-treated with alpha-pinene co-treated with Ozone] results in increased oxidation of GNB2 mRNA (PMID 32699268)
- [Air Pollutants results in increased abundance of [Acrolein co-treated with methacrylaldehyde co-treated with alpha-pinene co-treated with Ozone]] which results in increased oxidation of GNB2 mRNA (PMID 32699268)
- [Acrolein co-treated with methacrylaldehyde co-treated with alpha-pinene co-treated with Ozone] results in decreased expression of GNL2 mRNA (PMID 32699268)
- [Air Pollutants results in increased abundance of [Acrolein co-treated with methacrylaldehyde co-treated with alpha-pinene co-treated with Ozone]] which results in decreased expression of GNL2 mRNA (PMID 32699268)
- [Acrolein co-treated with methacrylaldehyde co-treated with alpha-pinene co-treated with Ozone] results in increased expression of GNL3 mRNA (PMID 32699268)
- [Acrolein co-treated with methacrylaldehyde co-treated with Ozone] results in increased expression of GNL3 mRNA (PMID 32845096)
- [Air Pollutants results in increased abundance of [Acrolein co-treated with methacrylaldehyde co-treated with alpha-pinene co-treated with Ozone]] which results in increased expression of GNL3 mRNA (PMID 32699268)
- [Acrolein co-treated with methacrylaldehyde co-treated with alpha-pinene co-treated with Ozone] results in increased oxidation of GNPAT mRNA (PMID 32699268)
- [Air Pollutants results in increased abundance of [Acrolein co-treated with methacrylaldehyde co-treated with alpha-pinene co-treated with Ozone]] which results in increased oxidation of GNPAT mRNA (PMID 32699268)
- [Acrolein co-treated with methacrylaldehyde co-treated with alpha-pinene co-treated with Ozone] results in increased oxidation of GOLGA4 mRNA (PMID 32699268)
- [Air Pollutants results in increased abundance of [Acrolein co-treated with methacrylaldehyde co-treated with alpha-pinene co-treated with Ozone]] which results in increased oxidation of GOLGA4 mRNA (PMID 32699268)
- [Acrolein co-treated with methacrylaldehyde co-treated with alpha-pinene co-treated with Ozone] results in increased oxidation of GOLGA8A mRNA (PMID 32699268)
- [Air Pollutants results in increased abundance of [Acrolein co-treated with methacrylaldehyde co-treated with alpha-pinene co-treated with Ozone]] which results in increased oxidation of GOLGA8A mRNA (PMID 32699268)
- [Acrolein co-treated with methacrylaldehyde co-treated with alpha-pinene co-treated with Ozone] results in increased expression of GOLGA8B mRNA (PMID 32699268)
- [Acrolein co-treated with methacrylaldehyde co-treated with Ozone] results in increased expression of GOLGA8B mRNA (PMID 32845096)
- [Air Pollutants results in increased abundance of [Acrolein co-treated with methacrylaldehyde co-treated with alpha-pinene co-treated with Ozone]] which results in increased expression of GOLGA8B mRNA (PMID 32699268)
- [Acrolein co-treated with methacrylaldehyde co-treated with alpha-pinene co-treated with Ozone] results in increased oxidation of GOLPH3 mRNA (PMID 32699268)
- [Air Pollutants results in increased abundance of [Acrolein co-treated with methacrylaldehyde co-treated with alpha-pinene co-treated with Ozone]] which results in increased oxidation of GOLPH3 mRNA (PMID 32699268)
- [Acrolein co-treated with methacrylaldehyde co-treated with alpha-pinene co-treated with Ozone] results in increased oxidation of GOLT1B mRNA (PMID 32699268)
- [Air Pollutants results in increased abundance of [Acrolein co-treated with methacrylaldehyde co-treated with alpha-pinene co-treated with Ozone]] which results in increased oxidation of GOLT1B mRNA (PMID 32699268)
- [Acrolein co-treated with methacrylaldehyde co-treated with alpha-pinene co-treated with Ozone] results in increased oxidation of GON4L mRNA (PMID 32699268)
- [Acrolein co-treated with methacrylaldehyde co-treated with Ozone] results in increased oxidation of GON4L mRNA (PMID 32845096)
- [Air Pollutants results in increased abundance of [Acrolein co-treated with methacrylaldehyde co-treated with alpha-pinene co-treated with Ozone]] which results in increased oxidation of GON4L mRNA (PMID 32699268)
- [Acrolein co-treated with methacrylaldehyde co-treated with alpha-pinene co-treated with Ozone] results in decreased expression of GOPC mRNA (PMID 32699268)
- [Air Pollutants results in increased abundance of [Acrolein co-treated with methacrylaldehyde co-treated with alpha-pinene co-treated with Ozone]] which results in decreased expression of GOPC mRNA (PMID 32699268)
- [Acrolein co-treated with methacrylaldehyde co-treated with alpha-pinene co-treated with Ozone] results in decreased expression of and results in increased oxidation of GORASP2 mRNA (PMID 32699268)
- [Air Pollutants results in increased abundance of [Acrolein co-treated with methacrylaldehyde co-treated with alpha-pinene co-treated with Ozone]] which results in decreased expression of and results in increased oxidation of GORASP2 mRNA (PMID 32699268)
- [Acrolein co-treated with methacrylaldehyde co-treated with alpha-pinene co-treated with Ozone] results in increased expression of GOSR2 mRNA (PMID 32699268)
- [Acrolein co-treated with methacrylaldehyde co-treated with Ozone] results in increased expression of GOSR2 mRNA (PMID 32845096)
- [Air Pollutants results in increased abundance of [Acrolein co-treated with methacrylaldehyde co-treated with alpha-pinene co-treated with Ozone]] which results in increased expression of GOSR2 mRNA (PMID 32699268)
- [Acrolein co-treated with methacrylaldehyde co-treated with alpha-pinene co-treated with Ozone] results in increased oxidation of GOT2 mRNA (PMID 32699268)
- [Air Pollutants results in increased abundance of [Acrolein co-treated with methacrylaldehyde co-treated with alpha-pinene co-treated with Ozone]] which results in increased oxidation of GOT2 mRNA (PMID 32699268)
- [Acrolein co-treated with methacrylaldehyde co-treated with alpha-pinene co-treated with Ozone] results in increased expression of GPATCH2L mRNA (PMID 32699268)
- [Air Pollutants results in increased abundance of [Acrolein co-treated with methacrylaldehyde co-treated with alpha-pinene co-treated with Ozone]] which results in increased expression of GPATCH2L mRNA (PMID 32699268)
- [Acrolein co-treated with methacrylaldehyde co-treated with alpha-pinene co-treated with Ozone] results in decreased expression of and results in increased oxidation of GPBP1 mRNA (PMID 32699268)
- [Air Pollutants results in increased abundance of [Acrolein co-treated with methacrylaldehyde co-treated with alpha-pinene co-treated with Ozone]] which results in decreased expression of and results in increased oxidation of GPBP1 mRNA (PMID 32699268)
- [Acrolein co-treated with methacrylaldehyde co-treated with alpha-pinene co-treated with Ozone] results in increased oxidation of GPR108 mRNA (PMID 32699268)
- [Air Pollutants results in increased abundance of [Acrolein co-treated with methacrylaldehyde co-treated with alpha-pinene co-treated with Ozone]] which results in increased oxidation of GPR108 mRNA (PMID 32699268)
- [Acrolein co-treated with methacrylaldehyde co-treated with alpha-pinene co-treated with Ozone] results in decreased expression of GPR161 mRNA (PMID 32699268)
- [Air Pollutants results in increased abundance of [Acrolein co-treated with methacrylaldehyde co-treated with alpha-pinene co-treated with Ozone]] which results in decreased expression of GPR161 mRNA (PMID 32699268)
- [Acrolein co-treated with methacrylaldehyde co-treated with alpha-pinene co-treated with Ozone] results in increased oxidation of GPS1 mRNA (PMID 32699268)
- [Air Pollutants results in increased abundance of [Acrolein co-treated with methacrylaldehyde co-treated with alpha-pinene co-treated with Ozone]] which results in increased oxidation of GPS1 mRNA (PMID 32699268)
- [Acrolein co-treated with methacrylaldehyde co-treated with Ozone] results in increased oxidation of GPX1 mRNA (PMID 32845096)
- Buthionine Sulfoximine promotes the reaction [Acrolein results in decreased expression of GPX4 mRNA] (PMID 33421550)
- [Acrolein co-treated with methacrylaldehyde co-treated with alpha-pinene co-treated with Ozone] results in decreased expression of GRAMD1B mRNA (PMID 32699268)
- [Air Pollutants results in increased abundance of [Acrolein co-treated with methacrylaldehyde co-treated with alpha-pinene co-treated with Ozone]] which results in decreased expression of GRAMD1B mRNA (PMID 32699268)
- [Acrolein co-treated with methacrylaldehyde co-treated with alpha-pinene co-treated with Ozone] results in increased oxidation of GRAMD2B mRNA (PMID 32699268)
- [Air Pollutants results in increased abundance of [Acrolein co-treated with methacrylaldehyde co-treated with alpha-pinene co-treated with Ozone]] which results in increased oxidation of GRAMD2B mRNA (PMID 32699268)
- [Acrolein co-treated with methacrylaldehyde co-treated with alpha-pinene co-treated with Ozone] results in decreased expression of GRB10 mRNA (PMID 32699268)
- [Air Pollutants results in increased abundance of [Acrolein co-treated with methacrylaldehyde co-treated with alpha-pinene co-treated with Ozone]] which results in decreased expression of GRB10 mRNA (PMID 32699268)
- [Acrolein co-treated with methacrylaldehyde co-treated with alpha-pinene co-treated with Ozone] results in increased expression of GRB7 mRNA (PMID 32699268)
- [Air Pollutants results in increased abundance of [Acrolein co-treated with methacrylaldehyde co-treated with alpha-pinene co-treated with Ozone]] which results in increased expression of GRB7 mRNA (PMID 32699268)
- [Acrolein co-treated with methacrylaldehyde co-treated with alpha-pinene co-treated with Ozone] results in increased oxidation of GRK6 mRNA (PMID 32699268)
- [Acrolein co-treated with methacrylaldehyde co-treated with Ozone] results in increased oxidation of GRK6 mRNA (PMID 32845096)
- [Air Pollutants results in increased abundance of [Acrolein co-treated with methacrylaldehyde co-treated with alpha-pinene co-treated with Ozone]] which results in increased oxidation of GRK6 mRNA (PMID 32699268)
- [Acrolein co-treated with methacrylaldehyde co-treated with alpha-pinene co-treated with Ozone] results in increased oxidation of GRN mRNA (PMID 32699268)
- [Acrolein co-treated with methacrylaldehyde co-treated with Ozone] results in increased oxidation of GRN mRNA (PMID 32845096)
- [Air Pollutants results in increased abundance of [Acrolein co-treated with methacrylaldehyde co-treated with alpha-pinene co-treated with Ozone]] which results in increased oxidation of GRN mRNA (PMID 32699268)
- [Acrolein co-treated with methacrylaldehyde co-treated with alpha-pinene co-treated with Ozone] results in increased expression of GSE1 mRNA (PMID 32699268)
- [Air Pollutants results in increased abundance of [Acrolein co-treated with methacrylaldehyde co-treated with alpha-pinene co-treated with Ozone]] which results in increased expression of GSE1 mRNA (PMID 32699268)
- Acrolein binds to and results in decreased activity of GSTP1 protein (PMID 9463521)
- GSTP1 protein polymorphism results in increased metabolism of Acrolein (PMID 10799737)
- GSTP1 protein results in increased metabolism of Acrolein (PMID 10799737)
- [Acrolein co-treated with methacrylaldehyde co-treated with alpha-pinene co-treated with Ozone] results in increased oxidation of GTF2F1 mRNA (PMID 32699268)
- [Air Pollutants results in increased abundance of [Acrolein co-treated with methacrylaldehyde co-treated with alpha-pinene co-treated with Ozone]] which results in increased oxidation of GTF2F1 mRNA (PMID 32699268)
- [Acrolein co-treated with methacrylaldehyde co-treated with alpha-pinene co-treated with Ozone] results in decreased expression of GTF2H3 mRNA (PMID 32699268)
- [Air Pollutants results in increased abundance of [Acrolein co-treated with methacrylaldehyde co-treated with alpha-pinene co-treated with Ozone]] which results in decreased expression of GTF2H3 mRNA (PMID 32699268)
- [Acrolein co-treated with methacrylaldehyde co-treated with alpha-pinene co-treated with Ozone] results in decreased expression of GTF3C2 mRNA (PMID 32699268)
- [Air Pollutants results in increased abundance of [Acrolein co-treated with methacrylaldehyde co-treated with alpha-pinene co-treated with Ozone]] which results in decreased expression of GTF3C2 mRNA (PMID 32699268)
- [Acrolein co-treated with methacrylaldehyde co-treated with alpha-pinene co-treated with Ozone] results in increased oxidation of GTPBP10 mRNA (PMID 32699268)
- [Air Pollutants results in increased abundance of [Acrolein co-treated with methacrylaldehyde co-treated with alpha-pinene co-treated with Ozone]] which results in increased oxidation of GTPBP10 mRNA (PMID 32699268)
- [Acrolein co-treated with methacrylaldehyde co-treated with alpha-pinene co-treated with Ozone] results in increased expression of and results in increased oxidation of GTPBP2 mRNA (PMID 32699268)
- [Air Pollutants results in increased abundance of [Acrolein co-treated with methacrylaldehyde co-treated with alpha-pinene co-treated with Ozone]] which results in increased expression of and results in increased oxidation of GTPBP2 mRNA (PMID 32699268)
- [Acrolein co-treated with methacrylaldehyde co-treated with alpha-pinene co-treated with Ozone] results in increased expression of and results in increased oxidation of GUCD1 mRNA (PMID 32699268)
- [Air Pollutants results in increased abundance of [Acrolein co-treated with methacrylaldehyde co-treated with alpha-pinene co-treated with Ozone]] which results in increased expression of and results in increased oxidation of GUCD1 mRNA (PMID 32699268)
- [Acrolein co-treated with methacrylaldehyde co-treated with alpha-pinene co-treated with Ozone] results in decreased expression of GUF1 mRNA (PMID 32699268)
- [Air Pollutants results in increased abundance of [Acrolein co-treated with methacrylaldehyde co-treated with alpha-pinene co-treated with Ozone]] which results in decreased expression of GUF1 mRNA (PMID 32699268)
- [Acrolein co-treated with methacrylaldehyde co-treated with alpha-pinene co-treated with Ozone] results in increased oxidation of GUK1 mRNA (PMID 32699268)
- [Air Pollutants results in increased abundance of [Acrolein co-treated with methacrylaldehyde co-treated with alpha-pinene co-treated with Ozone]] which results in increased oxidation of GUK1 mRNA (PMID 32699268)
- [Acrolein co-treated with methacrylaldehyde co-treated with alpha-pinene co-treated with Ozone] results in increased expression of and results in increased oxidation of GUSB mRNA (PMID 32699268)
- [Acrolein co-treated with methacrylaldehyde co-treated with Ozone] results in increased oxidation of GUSB mRNA (PMID 32845096)
- [Air Pollutants results in increased abundance of [Acrolein co-treated with methacrylaldehyde co-treated with alpha-pinene co-treated with Ozone]] which results in increased expression of and results in increased oxidation of GUSB mRNA (PMID 32699268)
- [Acrolein co-treated with methacrylaldehyde co-treated with alpha-pinene co-treated with Ozone] results in increased oxidation of GYS1 mRNA (PMID 32699268)
- [Air Pollutants results in increased abundance of [Acrolein co-treated with methacrylaldehyde co-treated with alpha-pinene co-treated with Ozone]] which results in increased oxidation of GYS1 mRNA (PMID 32699268)
- [Acrolein co-treated with methacrylaldehyde co-treated with alpha-pinene co-treated with Ozone] results in increased expression of H1-3 mRNA (PMID 32699268)
- [Air Pollutants results in increased abundance of [Acrolein co-treated with methacrylaldehyde co-treated with alpha-pinene co-treated with Ozone]] which results in increased expression of H1-3 mRNA (PMID 32699268)
- [Acrolein co-treated with methacrylaldehyde co-treated with alpha-pinene co-treated with Ozone] results in increased expression of H2AC6 mRNA (PMID 32699268)
- [Air Pollutants results in increased abundance of [Acrolein co-treated with methacrylaldehyde co-treated with alpha-pinene co-treated with Ozone]] which results in increased expression of H2AC6 mRNA (PMID 32699268)
- [Acrolein co-treated with methacrylaldehyde co-treated with alpha-pinene co-treated with Ozone] results in increased expression of H2BC11 mRNA (PMID 32699268)
- [Air Pollutants results in increased abundance of [Acrolein co-treated with methacrylaldehyde co-treated with alpha-pinene co-treated with Ozone]] which results in increased expression of H2BC11 mRNA (PMID 32699268)
- [Acrolein co-treated with methacrylaldehyde co-treated with alpha-pinene co-treated with Ozone] results in increased oxidation of H3-3B mRNA (PMID 32699268)
- [Air Pollutants results in increased abundance of [Acrolein co-treated with methacrylaldehyde co-treated with alpha-pinene co-treated with Ozone]] which results in increased oxidation of H3-3B mRNA (PMID 32699268)
- [Acrolein co-treated with methacrylaldehyde co-treated with alpha-pinene co-treated with Ozone] results in increased expression of H3C11 mRNA (PMID 32699268)
- [Air Pollutants results in increased abundance of [Acrolein co-treated with methacrylaldehyde co-treated with alpha-pinene co-treated with Ozone]] which results in increased expression of H3C11 mRNA (PMID 32699268)
